translation initiation
Signalling relations curated in SPIKE. Organism: Homo sapiens.

- Upstream: EIF2A activates (+) translation initiation [Preiss 2003, PMID 14635255]
- Upstream: EIF4B activates (+) translation initiation [Preiss 2003, PMID 14635255]